A lipid-related gene of Macaca mulatta (LIPID MAPS Proteome Database).

EC Number: 1.14.99.9
Catalytic Activity: 17-alpha-hydroxyprogesterone = androst-4-ene- 3,17-dione + acetaldehyde.
Catalytic Activity: A C(21)-steroid + (reduced NADPH--hemoprotein reductase) + O(2) = a 17-alpha-hydroxy-C(21)-steroid + (oxidized NADPH--hemoprotein reductase) + H(2)O.
Cofactor: Name=heme; Xref=ChEBI:CHEBI:30413; Evidence= ;
Function: Conversion of pregnenolone and progesterone to their 17- alpha-hydroxylated products and subsequently to dehydroepiandrosterone (DHEA) and androstenedione. Catalyzes both the 17-alpha-hydroxylation and the 17,20-lyase reaction (By similarity).
Pathway: Lipid metabolism; steroid biosynthesis.
Similarity: Belongs to the cytochrome P450 family.
Subcellular Location: Membrane
KEGG pathways: C19/C18-Steroid hormone biosynthesis, pregnenolone => androstenedione => estrone; C21-Steroid hormone biosynthesis, progesterone => cortisol/cortisone; Metabolic pathways; Ovarian steroidogenesis; Prolactin signaling pathway; Steroid hormone biosynthesis
GO function: 17-alpha-hydroxyprogesterone aldolase activity (IEA); heme binding (ISS); iron ion binding (IEA); steroid 17-alpha-monooxygenase activity (ISS)
GO process: hormone biosynthetic process (ISS); progesterone metabolic process (ISS); steroid biosynthetic process (IEA); steroid metabolic process (ISS)
GO component: membrane (IEA)
Domains: Cytochrome P450; Cytochrome P450, E-class, group I; Cytochrome P450, conserved site

Together, these records describe CYP17A1, cytochrome P450c17 (Macaca mulatta).